acyl-sn-glycero-3-phosphocholine
================================

SwissLipids class SLM:000501049.
Parent class: Monoacylglycero-3-phosphocholine
Formula: C9H19NO7PR
SMILES: C[N+](C)(C)CCOP([O-])(=O)OC[C@@H](CO[*])O[*]
ChEBI: CHEBI:84465
Lipid structures in the class: 5
PMIDs: 17401110

1,2-diacyl-sn-glycero-3-phosphocholine + H2O => H+ + Fatty acids + acyl-sn-glycero-3-phosphocholine (RHEA:44665), catalysed by PNLIPRP2 (Homo sapiens)
Proteins acting on it or on its members in Homo sapiens (Human): PNLIPRP2 (Pancreatic lipase-related protein 2)